Transport systems of one family in the Transporter Classification Database (Putative transport proteins).

Substrates: molecule

Substrates: antimicrobial agent

The entry described above is The MltA-interacting Protein (MipA) Family (TC 9.B.99).